Apical cell membrane
Organism: Homo sapiens
Source: UniProt location, location

Members (244):
- ABCB1, ABCB11, ABCB4, ABCC11, ABCC2, ABCC4, ABCC5, ABCG2, ABCG5, ABCG8, ACE2, ACY3, ADCY8, ADGRG2, AHCYL1, AJAP1, AJM1, AKR1A1, AMN, ANK2, ANO1, ANXA1, ANXA13, AQP10, AQP2, AQP5, AQP8, ARHGEF18, ASIC5, ATP12A, ATP1B1, ATP1B3, ATP2B2, ATP4A, ATP4B, ATP6V0A4, ATP6V1B1, ATP6V1B2, ATP6V1E1, ATP6V1G1, ATP8B1, BST2, CD300LG, CD36, CDHR2, CDHR5, CEACAM1, CEACAM20, CEACAM5, CEACAM6
- CEACAM7, CFAP126, CFTR, CIB1, CLCA4, CLIC5, CNKSR3, CPO, CRB1, CRB2, CRB3, CSPG4, CTSB, CTSK, CTSL, CUBN, CYBRD1, DLG1, DLL1, DPEP1, DRAM2, DSTYK, DUOX1, DUOX2, ECRG4, EMP2, ENPP3, EZR, FOLR1, FXYD1, FZD3, FZD6, GABRP, GNAS, GP2, GPIHBP1, GPR143, HPN, HVCN1, IGSF5, IQGAP1, KCNC2, KCNE1, KCNE2, KCNK1, KCNQ1, KL, LCT, LRP2, MAL2
- MFRP, MFSD4B, MGAM, MPDZ, MPP3, MREG, MSN, MTCL1, MUC1, MUC13, MUC20, NAALADL1, NHERF1, NHERF2, NHS, NOD1, NPC1L1, OTOA, OTOG, PALM2AKAP2, PALS1, PATJ, PDE4D, PDPN, PDZK1IP1, PKHD1, PLB1, PLET1, PLLP, PLPP1, PODXL, PRKG2, PROM1, PROM2, PTPRH, PTPRQ, RAB18, RHCG, RIPOR2, SAPCD2, SCNN1A, SCNN1B, SCNN1D, SCNN1G, SHANK2, SHROOM2, SHROOM3, SI, SIPA1L3, SLC11A2
- SLC12A1, SLC12A3, SLC13A1, SLC13A2, SLC14A2, SLC15A1, SLC15A2, SLC16A1, SLC16A2, SLC17A1, SLC17A2, SLC17A4, SLC19A1, SLC1A1, SLC20A2, SLC22A1, SLC22A11, SLC22A12, SLC22A13, SLC22A2, SLC22A3, SLC22A4, SLC22A5, SLC22A7, SLC26A11, SLC26A2, SLC26A3, SLC26A4, SLC26A6, SLC26A7, SLC28A1, SLC29A1, SLC29A2, SLC29A4, SLC2A5, SLC2A7, SLC2A9, SLC31A1, SLC34A1, SLC34A2, SLC34A3, SLC36A1, SLC39A10, SLC39A14, SLC39A3, SLC39A4, SLC39A6, SLC39A8, SLC3A1, SLC3A2
- SLC43A1, SLC44A4, SLC46A1, SLC47A1, SLC47A2, SLC4A10, SLC4A2, SLC4A5, SLC4A7, SLC4A8, SLC52A3, SLC5A1, SLC5A10, SLC5A11, SLC5A12, SLC5A2, SLC5A3, SLC5A6, SLC5A8, SLC67A1, SLC6A14, SLC6A19, SLC6A20, SLC6A8, SLC7A13, SLC7A5, SLC7A9, SLC9A2, SLC9A3, SLC9A4, SLC9A8, SLC9B2, SLCO2B1, SORBS2, SPEF1, STX3, TMEM114, TMEM174, TMEM30A, TRPM6, TRPV4, TRPV5, UMOD, ZMYND10